Biosynthesis of Phosphonothrixin in Saccharothrix sp. ST-888

Organism: Saccharothrix sp. ST-888 (NCBI taxon 1427391)
Biosynthetic class: other (phosphonate)
Locus: AB863705.1, positions 1-16606. Evidence linking the locus to the compound: Correlation of genomic and metabolomic data [doi:10.1038/ja.2014.149, doi:10.1128/jb.00485-22]; Heterologous expression [doi:10.1038/ja.2014.149, doi:10.1128/jb.00485-22]; Enzymatic assays [doi:10.1128/jb.00485-22]
Annotation: completeness complete, quality questionable.

Compounds
Phosphonothrixin: C5H11O6P, 198.0300 Da; SMILES OP(C[C@@](O)(C(C)=O)CO)(O)=O; structure evidence: NMR [doi:10.1128/jb.00485-22]; Mass spectrometry [doi:10.1128/jb.00485-22]; MS/MS [doi:10.1128/jb.00485-22]; database ids npatlas:NPA007814

Annotated genes
ftxD (BAR64188.1): PEP mutase
ftxG (BAR64191.1): acetolactate synthase
ftxJ (BAR64194.1): PnPy reductase and adenylation domain
ftxN (BAR64198.1): PnLaId reductase
ftxC (BAR64187.1): MFS transporter
ftxE (BAR64189.1): Phosphonothrixin synthase α
ftxF (BAR64190.1): Phosphonothrixin synthase β
ftxK (BAR64195.1): 2,3-dihydroxypropylphosphonic acid (DHPPA) dehydrogenase
ftxL (BAR64196.1): PnLac-Pi reductase
ftxM (BAR64197.1): PnLac kinase

Enzyme order: ftxD->ftxJ->ftxM->ftxL->ftxN->ftxK->ftxE+ftxF+ftxG => Phosphonothrixin (OP(C[C@@](O)(C(C)=O)CO)(O)=O) [doi:10.1128/jb.00485-22]

References: doi:10.1038/ja.2014.149, doi:10.1128/jb.00485-22